Oxidative stress, defined by an imbalance between antioxidants (AOs) and ROS, ultimately leads to DNA damage, protein dysfunction, and lipid peroxidation, thereby contributing to the development of HACE
Oxygen metabolism abnormalities and high-altitude cerebral edema. Zhi Li, et al. Front Immunol. 2025;16(NA). PMC11961428, F5

Oxidative stress, defined by an imbalance between antioxidants (AOs) and ROS, ultimately leads to DNA damage, protein dysfunction, and lipid peroxidation, thereby contributing to the development of HACE. Figure adapted from Lee et al. (25) and Burtscher et al. (3). ① Hypoxia-induced ROS inhibit the degradation of Nrf2, thereby promoting its translocation into the nucleus. Following interaction with Maf proteins, this complex subsequently activates the expression of target genes. ② Hypoxia-induced ROS activate HIF, leading to increased expression of BNIP3L and promoting mitophagy. ③ ROS can also induce Ca2+ accumulation, which in turn activates the CaMKK-AMPK pathway, thereby reducing metabolic demand. ④ ROS induce endoplasmic reticulum (ER) stress, resulting in ER dysfunction and the accumulation of unfolded or misfolded proteins, initiating inflammatory responses. Additionally, it increases NF-κB levels and stimulates the expression of proinflammatory cytokines, further triggering inflammatory responses

Text mining of the figure suggests these Homo sapiens genes: NFKB1, CAMKK2, PRKAA1, PRKAA2, PRKAB1, PRKAB2, PRKAG1, PRKAG2, PRKAG3, HIF1A, EPAS1, HIF3A, ARNT, ARNT2, BMAL1, GABPA, NFE2L2, BNIP3L, DECR1, SOD1, SOD2, SOD3, GPX1, GPX2, GPX3, GPX4, GPX5, GPX6, GPX7, GPX8
